Reaction: reduced cytochrome P450 (MNXM12867) + NADP(+) (MNXM5) = oxidized cytochrome P450 (MNXM66023) + NADPH (MNXM738702)
Not balanced or not checked.
Compounds:
- reduced cytochrome P450 (MNXM12867; chebi:4058)
- NADP(+) (MNXM5; chebi:58349), C21H25N7O17P3, charge -3, SMILES NC(=O)C1=CC=C[N+]([C@@H]2O[C@H](COP(=O)([O-])OP(=O)([O-])OC[C@H]3O[C@@H](N4C=NC5=C4N=CN=C5N)[C@H](OP(=O)([O-])[O-])[C@@H]3O)[C@@H](O)[C@H]2O)=C1
- oxidized cytochrome P450 (MNXM66023; chebi:4057)
- NADPH (MNXM738702; chebi:57783), C21H26N7O17P3, charge -4, SMILES NC(=O)C1=CN([C@@H]2O[C@H](COP(=O)([O-])OP(=O)([O-])OC[C@H]3O[C@@H](N4C=NC5=C4N=CN=C5N)[C@H](OP(=O)([O-])[O-])[C@@H]3O)[C@@H](O)[C@H]2O)C=CC1

The same reaction in each source database:
- BiGG: Nicotinamide adenine dinucleotide phosphate + Reduced flavoprotein (cytochrome P-450) = H+ + Nicotinamide adenine dinucleotide phosphate - reduced + Oxidized flavoprotein (cytochrome P-450)
- BiGG: Reduced flavoprotein (cytochrome P-450) + Nicotinamide adenine dinucleotide phosphate = Oxidized flavoprotein (cytochrome P-450) + H+ + Nicotinamide adenine dinucleotide phosphate - reduced
- KEGG: Cytochrome P-450 oxidized form + NADPH <=> Cytochrome P-450 reduced form + NADP+ + H+
- ModelSEED: NADPH + Cytochrome P-450 oxidized form = NADP + Cytochrome P-450 reduced form
- ModelSEED: NADPH + Oxidized flavoprotein (cytochrome P-450) = NADP + H+ + Reduced flavoprotein (cytochrome P-450)

Names: Cytochrome P-450 reductase, cytosol; Cytochrome P-450 reductase, chloroplast; NADPH:cytochrome-P-450 oxidoreductase; R05102; cytochrome P-450 reductase, cytosol; R_CYTP450R; cytochrome P-450 reductase; cytochrome P-450 reductase, chloroplast; R_CYTP450Rh; NADPH--hemoprotein reductase
EC numbers: 1.6.2.4 (NADPH--hemoprotein reductase)
Source identifiers: BiGG CYTP450R, BiGG CYTP450Rh, KEGG R05102, ModelSEED rxn06853, ModelSEED rxn34693, ModelSEED rxn34747
MetaNetX MNXR109319
